MRFAP1L1 (Morf4 family associated protein 1-like 1)
Signalling relations curated in SPIKE. Organism: Homo sapiens.

- Interacts with: MORF4L1 (IP) [PMID 16189514]; TSNAX (IP) [PMID 16189514]